Recon3D: C5-branched dibasic acid metabolism
Organism: Homo sapiens
8 reactions and 3 genes.

reaction | equation | compartment | EC | gene rule | PMID
Itaconate- Coenzyme A Ligase (GDP-Forming), Mitochondrial | Coenzyme A + Guanosine-5'-Triphosphate + Itaconic Acid ⇌ Orthophosphate + Guanosine-5'-Diphosphate + Itaconyl Coenzyme A | mitochondrion | 6.2.1.4 | SUCLG1 and SUCLG2 | 13783048
Mesaconate- Coenzyme A Ligase (GDP-Forming) | Coenzyme A + Guanosine-5'-Triphosphate + Mesaconate ⇌ Orthophosphate + Guanosine-5'-Diphosphate + Mesaconyl Coenzyme A | mitochondrion | 6.2.1.4 | SUCLG1 and SUCLG2 | 13783048
Mesaconate- Coenzyme A Ligase (ADP-Forming), Mitochondrial | Coenzyme A + Adenosine Triphosphate + Mesaconate ⇌ Adenosine Diphosphate + Orthophosphate + Mesaconyl Coenzyme A | mitochondrion | 6.2.1.5 | SUCLG1 and SUCLA2 | 13783048
Mesaconyl Coenzyme A Pyruvate-Lyase | Water + Mesaconyl Coenzyme A → Pyruvate + Acetyl Coenzyme A | mitochondrion | 4.1.3.25 | - | 13783048
Methylglutaconase, Mitochondrial | (3S)-Citramalyl Coenzyme A ⇌ Water + Mesaconyl Coenzyme A | mitochondrion | - | - | 13783048
L-Citramalyl Coenzyme A Hydro-Lyase, Mitochondrial | Water + Itaconyl Coenzyme A ⇌ (3S)-Citramalyl Coenzyme A | mitochondrion | 4.2.1.56 | - | 13502348, 13783048
L-Citramalyl Coenzyme A Pyruvate-Lyase | (3S)-Citramalyl Coenzyme A → Pyruvate + Acetyl Coenzyme A | mitochondrion | 4.1.3.25 | - | 13783048
Itaconate- Coenzyme A Ligase (ADP-Forming), Mitochondrial | Coenzyme A + Adenosine Triphosphate + Itaconic Acid ⇌ Adenosine Diphosphate + Orthophosphate + Itaconyl Coenzyme A | mitochondrion | 6.2.1.5 | SUCLG1 and SUCLA2 | 13783048

Genes: SUCLG1, SUCLG2, SUCLA2